Oh, the Mutations You’ll Acquire! A Systematic Overview of Cutaneous Squamous Cell Carcinoma
Oh, the Mutations You’ll Acquire! A Systematic Overview of Cutaneous Squamous Cell Carcinoma. Stephenie Droll, et al. Cell Physiol Biochem. ;55(Suppl 2):89-119. PMC8579759, F3

A simplified diagram of the EGFR-MAPK signaling pathway, with highlights of the recurrent pathogenic changes described in patients’ cSCC tumors.
